EC 1.3.5.1: succinate dehydrogenase (BRENDA) (part 3 of 12)

Amino, H.; Wang, H.; Hirawake, H.; Saruta, F.; Mizuchi, D.; Mineki, R.; Shindo, N.; Murayama, K.; Takamiya, S.; Aoki, T.; Kojima, S.; Kita, K. Stage-specific isoforms of Ascaris suum complex II: the fumarate reductase of the parasitic adult and the succinate dehydrogenase of free-living larvae share a common iron-sulfur subunit (2000), Mol. Biochem. Parasitol., 106, 63-76.
Organisms: Ascaris suum, Caenorhabditis elegans
Protein: succinate dehydrogenase; fumarate reductase [Ascaris suum]
Natural substrates and products: complex II of adult organism muscle exhibits high fumarate reductase activity and plays a key role in anaerobic electron-transport during adaptation to their microaerobic habitat, in contrast larval complex II shows a much lower fumarate reductase activity than the adult enzyme and functions as succinate dehydrogenase in aerobic respiration [Ascaris suum]
Cofactors: cytochrome b [Ascaris suum]; the fumarate reductase of the parasitic adult and the succinate dehydrogenase of free-living larvae share a common iron-sulfur subunit, at least the flavoprotein subunit and the small subunit of cytochrome b of the larval complex II differ from those of adult [Ascaris suum]; the enzyme contains iron-sulfur centers [Ascaris suum]
Localisation: mitochondrion [Ascaris suum]; mitochondrion (of the adult parasitic nematode and of free living second stage larvae) [Ascaris suum]
Source tissue: muscle [Ascaris suum]
Subunits: two different stage specific forms of complex II (EC 1.3.5.1) share a comme iron-sulfur subunit [Ascaris suum]
Cloning: cDNA of iron-sulfur subunit [Ascaris suum, Caenorhabditis elegans]; cloning of the complete cDNAs for the iron-sulfur protein of complex II [Caenorhabditis elegans]; cloning of the complete cDNAs for the iron-sulfur protein of complex II from anaerobic adult [Ascaris suum]
Purification: of larval and adult complex II, using DEAE-cellulofine column chromatography in the presence of 0.1% w/v sucrose monolaurate [Ascaris suum]

Lancaster, C.R.D. Succinate: quinone oxidoreductases - what can we learn from Wolinella succinogenes quinol:fumarate reductase? (2001), FEBS Lett., 504, 133-141.
Organisms: Escherichia coli, Wolinella succinogenes
Protein: fumarate reductase [Escherichia coli]; succinate dehydrogenase; formerly Vibrio succinogenes, fumarate reductase [Wolinella succinogenes]
Natural substrates and products: succinate dehydrogenase is involved in aerobic metabolism as part of the citric acid cycle and of the aerobic respiratory chain, fumarate reductase participates in anaerobic respiration with fumarate as the terminal electron acceptor and is part of the electron transport chain catalysing the oxidation of various donor substrates by fumarate [Wolinella succinogenes]; succinate + ubiquinone <=> fumarate + ubiquinol [Escherichia coli, Wolinella succinogenes]
Substrates and products: fumarate + quinol <=> succinate + ubiquinone [Escherichia coli, Wolinella succinogenes]
Cofactors: cytochrome b [Escherichia coli, Wolinella succinogenes]; FAD (covalently bound to flavoprotein subunit) [Escherichia coli, Wolinella succinogenes]; the enzyme contains iron-sulfur centers [Escherichia coli, Wolinella succinogenes]
Subunits: trimer (1 * 73000 + 1 * 27000 + 1 * 30000, three structures of the enzyme based on three different crystal forms are available, in all three crystal forms two heterotrimeric complexes of A,B and C subunits are associated in an identical fashion, forming a dimer) [Wolinella succinogenes]
Molecular weight: 27000 Da (1 * 73000 + 1 * 27000 + 1 * 30000, three structures of the enzyme based on three different crystal forms are available, in all three crystal forms two heterotrimeric complexes of A,B and C subunits are associated in an identical fashion, forming a dimer) [Wolinella succinogenes]; 30000 Da (1 * 73000 + 1 * 27000 + 1 * 30000, three structures of the enzyme based on three different crystal forms are available, in all three crystal forms two heterotrimeric complexes of A,B and C subunits are associated in an identical fashion, forming a dimer) [Wolinella succinogenes]; 73000 Da (1 * 73000 + 1 * 27000 + 1 * 30000, three structures of the enzyme based on three different crystal forms are available, in all three crystal forms two heterotrimeric complexes of A,B and C subunits are associated in an identical fashion, forming a dimer) [Wolinella succinogenes]
Crystal structure: fumarate reductase, determined at 3.3 A, belongs to the type D enzymes: contains two hydrophobic subunits and no heme group [Escherichia coli]; fumarate reductase, refined at 2.2-A resolution, belongs to the type B enzymes: contains one hydrophobic subunit and two heme groups [Wolinella succinogenes]

Lemos, R.S.; Fernandes, A.S.; Pereira, M.M.; Gomes, C.M.; Teixeira, M. Quinol:fumarate oxidoreductases and succinate:quinone oxidoreductases: phylogenetic relationships, metal centers and membrane attachment (2002), Biochim. Biophys. Acta, 1553, 158-170.
Organisms: Ascaris suum, Bacillus subtilis, Bos taurus, Caenorhabditis elegans, Cereibacter sphaeroides, Escherichia coli, facultative anaerobic bacterium, Halobacterium salinarum, Ipomoea batatas, Mammalia, Micrococcus luteus, Mycolicibacterium phlei, Rattus norvegicus, Rhodospirillum rubrum, Saccharomyces cerevisiae, Shewanella putrefaciens, Strongyloides ratti, Wolinella succinogenes
Metals and ions: Fe-S-clusters (overview) [Mammalia, Bacillus subtilis, Escherichia coli, Saccharomyces cerevisiae, Bos taurus, Halobacterium salinarum, Mycolicibacterium phlei, Ascaris suum, Caenorhabditis elegans, Rhodospirillum rubrum, Ipomoea batatas, Wolinella succinogenes, facultative anaerobic bacterium]
Subunits: classification of subfamilies, comparison of amino acid sequences including EC 1.3.5.1 [Mammalia, Bacillus subtilis, Escherichia coli, Rattus norvegicus, Saccharomyces cerevisiae, Bos taurus, Cereibacter sphaeroides, Halobacterium salinarum, Mycolicibacterium phlei, Ascaris suum, Caenorhabditis elegans, Micrococcus luteus, Rhodospirillum rubrum, Ipomoea batatas, Wolinella succinogenes, facultative anaerobic bacterium, Strongyloides ratti, Shewanella putrefaciens]

Hederstedt, L. Succinate:quinone oxidoreductase in the bacteria Paracoccus denitrificans and Bacillus subtilis (2002), Biochim. Biophys. Acta, 1553, 74-83.
Organisms: Bacillus subtilis, Paracoccus denitrificans
Protein: succinate dehydrogenase [Bacillus subtilis, Paracoccus denitrificans]
Natural substrates and products: the enzyme has the function to oxidize succinate to fumarate, as part of the Krebs' cycle and directly couples this to the reduction of quinone in the membrane, quinol is then oxidized by the respiratory chain [Paracoccus denitrificans, Bacillus subtilis]; succinate + ubiquinone -> fumarate + ubiquinol [Paracoccus denitrificans, Bacillus subtilis]
Substrates and products: succinate + ubiquinone -> fumarate + ubiquinol (electron acceptor: menaquinone) [Bacillus subtilis]
Cofactors: FAD [Paracoccus denitrificans, Bacillus subtilis]; heme b [Paracoccus denitrificans]; heme b (heme bP und heme bD) [Bacillus subtilis]; the enzyme contains iron-sulfur centers [Paracoccus denitrificans, Bacillus subtilis]
Inhibitors (-): 2-(n-heptyl)-4-hydroxy-quinoline N-oxide (potent inhibitor that affects both reduction and oxidation of quinone, the inhibitor binds close to heme bD) [Bacillus subtilis]; 2-Thenoyltrifluoroacetone [Paracoccus denitrificans]; carboxin (not inhibitory) [Bacillus subtilis]; carboxin (interferes with electron transfer from the 3Fe-4S center to quinone, carboxin may bind to a quinone-binding site the Qp site, close to the 3Fe-4S center, amino acids involved in binding carboxin: a histidine residue in the B subunit and an aspartate residue in the D subunit) [Paracoccus denitrificans]
Ki: 0.0002 mM for 2-(n-heptyl)-4-hydroxy-quinoline N-oxide [Bacillus subtilis]
Localisation: cytoplasmic membrane [Paracoccus denitrificans, Bacillus subtilis]
Variants: G168D (enzyme not assembled, properties of heme bP and heme bD seem normal) [Bacillus subtilis]; H113L (enzyme not assembled) [Bacillus subtilis]; H113M (assembled enzyme, low enzyme activity, altered properties of heme bD compared to wild-type) [Bacillus subtilis]; H113Y (enzyme not assembled, contains heme) [Bacillus subtilis]; H13Y (assembles enzyme with about 50% of normal activity, alters properties of heme bP and heme bD compared to wild-type, the isolated enzyme is not stable in the presence of succinate) [Bacillus subtilis]; H155L (assembled enzyme, the enzyme has some activity but apparently is unstable) [Bacillus subtilis]; H155Y (enzyme not assembled, contains heme) [Bacillus subtilis]; H28L (assembles succinate dehydrogenase, active succinate dehydrogenase but inactive succinate: quinone reductase, contains heme bP but lacks low potential heme) [Bacillus subtilis]; H28Y (enzyme not assembled, contains heme) [Bacillus subtilis]; H47Y (assembles fully active enzyme) [Bacillus subtilis]; H70L (enzyme not assembled) [Bacillus subtilis]; H70Y (enzyme not assembled) [Bacillus subtilis]; H70Y/Y73S (assembled enzyme, enzyme activity is 30% of normal) [Bacillus subtilis]
Subunits: tetramer [Paracoccus denitrificans]; trimer [Bacillus subtilis]
Cloning: description of succinate dehydrogenase operon [Paracoccus denitrificans, Bacillus subtilis]

Tornroth, S.; Yankovskaya, V.; Cecchini, G.; Iwata, S. Purification, crystallisation and preliminary crystallographic studies of succinate:ubiquinone oxidoreductase from Escherichia coli (2002), Biochim. Biophys. Acta, 1553, 171-176.
Organisms: Escherichia coli
Protein: succinate dehydrogenase
Cofactors: cytochrome b (succinate dehydrogenase contains one heme b)
kcat: 90-100 s-1 for succinate
Localisation: membrane
Crystal structure: by the hanging-drop vapour-diffusion technique
Cloning: transformed strain DW35 used for expression of membrane-bound enzyme
Purification: using treatment with detergent Thesit and chromatography on DEAE-Sepharose FF column, Poros 50HQ column and Sephacryl S-300 gel filtration column

Hanstein, W.G.; Davis, K.A.; Ghalambor, M.A.; Hatefi, Y. Succinate dehydrogenase. II. Enzymatic properties (1971), Biochemistry, 10, 2517-2524.
Organisms: Bos taurus
Protein: succinate dehydrogenase
Substrates and products: succinate + electron acceptor -> fumarate + reduced acceptor (main reaction for succinate dehydrogenase, acceptor: phenazine methosulfate (oxidized)); succinate + electron acceptor -> fumarate + reduced acceptor (acceptor: ferricyanide); succinate + ferricyanide <=> fumarate + ferrocyanide; succinate + phenazine methosulfate <=> fumarate + reduced phenazine methosulfate; succinate + ubiquinone -> fumarate + ubiquinol (succinate dehydrogenase restores full activity to electron transport particles or complex II preparations whose succinate dehydrogenases have been selectively destroyed at pH 9.3)
KM: 0.3 mM for ferricyanide; 0.48 mM for phenazine methosulfate
kcat: 167-217 s-1 for succinate
Localisation: mitochondrion
Source tissue: heart
Storage: -70°C, as ammonium sulfate precipitate, or 50 mM phosphate buffer, pH 7.5, 20 mM succinate, 5 mM dithiothreitol, several months or several days at -20°C
Renaturation: succinate dehydrogenase restores succinate-coenzyme Q reductase activity to alkali-treated complex II particles

Gottfried, U.; Kr๖ger, A. Reconstitution of a functional electron-transfer chain from purified formate dehydrogenase and fumarate reductase complexes (1986), Methods Enzymol., 126, 387-399.
Organisms: Wolinella succinogenes
Protein: formerly Vibrio succinogenes, fumarate reductase
Cofactors: cytochrome b; FAD (covalently bound to flavoprotein subunit); the enzyme contains iron-sulfur centers
Metals and ions: Fe
Subunits: trimer (1 * 79000 + 1 * 31000 + 1 * 25000)
Molecular weight: 25000 Da (1 * 79000 + 1 * 31000 + 1 * 25000); 31000 Da (1 * 79000 + 1 * 31000 + 1 * 25000); 79000 Da (1 * 79000 + 1 * 31000 + 1 * 25000); 200000 Da (calculated from the molar mass of the enzyme particle and its contents of Triton and phospholipid)
Purification: using cell homogenate, Triton X-100 treatment and chromatography on hydroxyapatite and DEAE-Sepharose column

Oyedotun, K.S.; Lemire, B.D. The Saccharomyces cerevisiae succinate-ubiquinone oxidoreductase (1999), J. Biol. Chem., 274, 23956-23962.
Organisms: Saccharomyces cerevisiae
Protein: succinate dehydrogenase
Substrates and products: succinate + 2,3-dimethoxy-5-methyl-6-decyl-1,4-benzoquinone -> fumarate + 2,3-dimethoxy-5-methyl-6-decyl-1,4-benzoquinol; succinate + ubiquinone -> fumarate + ubiquinol
Inhibitors (-): 2-alkyl-4,6-dinitrophenols (complete inhibition of the wild-type enzyme and of the mutants H106Y and H113Q)
KM: 0.0048 mM for 2,3-Dimethoxy-5-methyl-6-decyl-1,4-benzoquinone (wild-type); 0.007 mM for 2,3-Dimethoxy-5-methyl-6-decyl-1,4-benzoquinone (H106Y mutant); 0.0073 mM for 2,3-Dimethoxy-5-methyl-6-decyl-1,4-benzoquinone (H106L/D117V mutant); 0.01 mM for 2,3-Dimethoxy-5-methyl-6-decyl-1,4-benzoquinone (F103V mutant); 0.011 mM for 2,3-Dimethoxy-5-methyl-6-decyl-1,4-benzoquinone (L122stop mutant); 0.015 mM for 2,3-Dimethoxy-5-methyl-6-decyl-1,4-benzoquinone (H113Q mutant); 0.018 mM for 2,3-Dimethoxy-5-methyl-6-decyl-1,4-benzoquinone (W116R mutant)
Variants: F103V (the covalent FAD level is not significantly different from the wild-type, the mutation strongly but specifically impairs quinone reductase activities but have only minor effects on enzyme assembly, Phe-103 in the Sdh3p subunit is important in the formation of a quinone-binding site in succinate dehydrogenase, the enzyme is thermolabile at temperatures above 25°C); H106L/D117V (the covalent FAD level is reduced, indicating some impairment of enzyme assembly, quinone reductase activity is sharply reduced compared to wild-type, the enzyme is thermolabile at temperatures above 25°C); H106Y (the covalent FAD level is reduced, indicating some impairment of enzyme assembly, the quinone reductase activity is not greatly impaired, the enzyme is thermolabile at temperatures above 25°C); H113Q (the covalent FAD level is not significantly different from the wild-type, the mutation strongly but specifically impairs quinone reductase activities but have only minor effects on enzyme assembly, His-113 in the Sdh3p subunit is important in the formation of a quinone-binding site in succinate dehydrogenase); L122stop (the covalent FAD level is reduced, indicating some impairment of enzyme assembly, quinone reductase activity is sharply reduced compared to wild-type, the enzyme is thermolabile at temperatures above 25°C); W116R (the covalent FAD level is not significantly different from the wild-type, the mutation strongly but specifically impairs quinone reductase activities but have only minor effects on enzyme assembly, Trp-116 in the Sdh3p subunit is important in the formation of a quinone-binding site in succinate dehydrogenase)
Subunits: tetramer

Lancaster, C.R.D.; Kroger, A. Succinate:quinone oxidoreductases: new insights from x-ray crystal structures (2000), Biochim. Biophys. Acta, 1459, 422-431.
Organisms: Bacillus subtilis, Escherichia coli, Wolinella succinogenes
Natural substrates and products: succinate + a menaquinone -> fumarate + a menaquinol (the enzyme is involved in anaerobic respiration with fumarate as the terminal electron acceptor, and is part of an electron transport chain catalysing the oxidation of various donor substrates by fumarate) [Wolinella succinogenes]
Substrates and products: pathway of electron transfer in complex II [Bacillus subtilis, Escherichia coli, Wolinella succinogenes]; succinate + a menaquinone -> fumarate + a menaquinol [Wolinella succinogenes]
Cofactors: FAD (subunit A comprises a large FAD-binding domain) [Wolinella succinogenes]; heme b (the enzyme contains one hydrophobic subunit (C) with two haem b groups) [Bacillus subtilis]; heme b (the enzyme contains one hydrophobic subunit (menaquinol-oxidising subunit C) with two haem b groups. The binding of the two heme molecules is described. The close proximity between the two hemes offers a straightforward possibility for transmembrane electron transfer) [Wolinella succinogenes]; two hydrophobic subunits (C and D) which bind either no haem b group [Escherichia coli]; two hydrophobic subunits (C and D) which bind either one haem b group [Escherichia coli]
Metals and ions: Iron (attached to menaquinol-oxidising subunit C on the cytoplasmic side of the membrane is subunit B, containing the [3Fe-4S], [4Fe-4S], and [2Fe-2S] iron-sulphur centres (in the order of increasing distance from menaquinol-oxidising subunit C)) [Wolinella succinogenes]
Function: physiological function (is involved in anaerobic respiration with fumarate as the terminal electron acceptor, and is part of an electron transport chain catalysing the oxidation of various donor substrates by fumarate) [Escherichia coli]; physiological function (the enzyme is involved in aerobic metabolism as part of the citric acid cycle and of the aerobic respiratory chain) [Bacillus subtilis, Escherichia coli]; physiological function (the enzyme is involved in anaerobic respiration with fumarate as the terminal electron acceptor, and is part of an electron transport chain catalysing the oxidation of various donor substrates by fumarate) [Wolinella succinogenes]
Localisation: membrane [Wolinella succinogenes]
Crystal structure: structure of subunits, binding sites, structure of complex II, pathway of electron transfer [Bacillus subtilis, Escherichia coli, Wolinella succinogenes]; the structure of the enzyme is determined at 2.2 A resolution by X-ray crystallography [Wolinella succinogenes]
Names used: QFR [Escherichia coli, Wolinella succinogenes]; SQR [Bacillus subtilis, Escherichia coli]; succinate:menaquinone reductase [Wolinella succinogenes]; succinate:MK reductase [Wolinella succinogenes]; succinate:quinone oxidoreductase (ambiguous) [Bacillus subtilis, Escherichia coli, Wolinella succinogenes]

Hatefi, Y. Resolution of complex II and isolation of succinate dehydrogenase (1973), Methods Enzymol., 53, 27-35.
Organisms: Mammalia
Substrates and products: succinate + electron acceptor -> fumarate + reduced acceptor (main reaction for succinate dehydrogenase, acceptor: phenazine methosulfate (oxidized)); succinate + electron acceptor -> fumarate + reduced acceptor (acceptor: ferricyanide); succinate + phenazine methosulfate <=> fumarate + reduced phenazine methosulfate
Cofactors: FAD (covalently linked to protein histidyl residue)
Metals and ions: Fe-S-clusters; Iron
Inhibitors (-): fumarate; Maleate; malonate; Methylene succinate; oxaloacetate; thiol reagents
Ki: 0.0015 mM for oxaloacetate; 0.018 mM for malonate; 1.3 mM for fumarate; 1.8 mM for Methylene succinate; 6.2 mM for Maleate
KM: 0.48 mM for phenazine methosulfate
kcat: 167-217 s-1 for succinate
Specific activity: 67-78 µmol/min/mg
Localisation: mitochondrion (cytoplasmic side of inner membrane)
Subunits: dimer (1 * 7000 + 1* 27000, SDS-PAGE)
Molecular weight: 7000 Da (1 * 7000 + 1* 27000, SDS-PAGE); 97000-105000 Da (sedimentation)
Purification: from complex II, i.e. EC 1.3.5.1

Weiner, J.H.; Dickie, P. Fumarate reductase of Escherichia coli. Elucidation of the covalent-flavin component (1979), J. Biol. Chem., 254, 8590-8593.
Organisms: Escherichia coli
Natural substrates and products: succinate + electron acceptor; comment, then products: active in aerobic respiration, repressed during anaerobic respiration fumarate + reduced acceptor
Substrates and products: succinate + electron acceptor active in aerobic respiration, repressed during anaerobic respiration; products: fumarate + reduced acceptor; succinate + ferricyanide <=> fumarate + ferrocyanide
Cofactors: FAD covalently bound to FRDA subunit
Subunits: dimer 1 * 60000-79000 + 1 * 24000-31000, SDS-PAGE
KM (mM): 0.3 ferricyanide

Maeshima, M.; Hattori, T.; Asahi, T. Purification of complexes II and IV from plant mitochondria (1987), Methods Enzymol., 148, 491-501.
Organisms: Ipomoea batatas
Protein: sweet potato, succinate dehydrogenase
Substrates and products: succinate + phenazine methosulfate <=> fumarate + reduced phenazine methosulfate
KM: 0.29 mM for succinate
Localisation: mitochondrion
Source tissue: parenchyma
Subunits: dimer (1 * 65000 + 1 * 26000, large subunit is a flavoprotein, small subunit is an iron-sulfur protein)
Molecular weight: 26000 Da (1 * 65000 + 1 * 26000, large subunit is a flavoprotein, small subunit is an iron-sulfur protein); 65000 Da (1 * 65000 + 1 * 26000, large subunit is a flavoprotein, small subunit is an iron-sulfur protein); 110000 Da (PAGE)
pH optimum: 7.8-8
Stability: extremely labile
Storage: -80°C, anaerobic conditions
Purification: two forms, differing in protein charges

Cammack, R.; Chapman, A.; McCracken, J.; Cornelius, J.B.; Peisach, J.; Weiner, J.H. Electron spin-echo spectroscopic studies of Escherichia coli fumarate reductase (1988), Biochim. Biophys. Acta, 956, 307-312.
Organisms: Escherichia coli
Protein: strains HB101 and FRD117
Metals and ions: Fe-S-clusters (3Fe-4S centre, bound to Ip subunit); Iron
Storage: -20°C

Hederstedt, L.; Heden, L.O. New properties of Bacillus subtilis succinate dehydrogenase altered at the active site. The apparent active site thiol of succinate oxidoreductases is dispensable for succinate oxidation (1989), Biochem. J., 260, 491-497.
Organisms: Bacillus subtilis
Protein: succinate dehydrogenase
Localisation: cell membrane
Cloning: site directed mutagenesis at substrate binding site

Reddy, T.L.P.; Weber, M.M. Solubilization, purification, and characterization of succinate dehydrogenase from membranes of Mycobacterium phlei (1986), J. Bacteriol., 167, 1-6.
Organisms: Mycolicibacterium phlei
Protein: succinate dehydrogenase
Substrates and products: succinate + electron acceptor -> fumarate + reduced acceptor (acceptor: phenazine methosulfate and 2,6-dichloroindophenol)
Cofactors: FAD
Metals and ions: Fe-S-clusters; Iron
Activators (+): cardiolipin (stimulation in presence of detergent); menaquinone-9(2H)
Inhibitors (-): fumarate (competitive)
Ki: 0.15 mM for fumarate
KM: 0.12 mM for succinate
Specific activity: 19 µmol/min/mg
Localisation: cell membrane
Subunits: ? * 62000 + ? * 26000
Molecular weight: 26000 Da (? * 62000 + ? * 26000); 62000 Da (? * 62000 + ? * 26000)
pH optimum: 8.2
Temperature optimum: 30 °C (assay at)
Stability: stable during purification
Storage: -80°C

Johnson, M.K.; Morningstar, J.E.; Bennett, D.E.; Ackrell, B.A.C.; Kearney, E.B. Magnetic circular dichroism studies of succinate dehydrogenase. Evidence for [2Fe-2S], [3Fe-xS], and [4Fe-4S] centers in reconstitutively active enzyme (1985), J. Biol. Chem., 260, 7368-7378.
Organisms: Bos taurus
Protein: succinate dehydrogenase
Metals and ions: Fe-S-clusters (types: 2Fe-2S-centre, bound to Ip (Ip: iron-sulfur protein subunit, smaller) subunit); Fe-S-clusters (magnetic circular dichroism study of Fe-S-clusters S1-S3); Iron
Localisation: mitochondrion
Source tissue: heart

Hallberg Gradin, C.; Hederstedt, L.; Baltscheffsky, H. Soluble succinate dehydrogenase from the halophilic archaebacterium, Halobacterium halobium (1985), Arch. Biochem. Biophys., 239, 200-205.
Organisms: Halobacterium salinarum
Protein: succinate dehydrogenase
Substrates and products: dichlorophenolindophenol only acceptor when used together with phenazine methosulfate, no reaction with ubiquinones, see EC 1.3.5.1 for SDH- and FRD-complex; succinate + electron acceptor -> fumarate + reduced acceptor (acceptor: phenazine methosulfate and 2,6-dichloroindophenol)
Activators (+): KCl; KNO3
KM: 0.7 mM for succinate (membrane bound enzyme); 2.3 mM for succinate (soluble enzyme)
Localisation: cell membrane; cytoplasm
Molecular weight: 90000-100000 Da (soluble enzyme, gel filtration, ultracentrifugation)

Goldberg, I.; Lonberg-Holm, K.; Bagley, E.A.; Stieglitz, B. Improved conversion of fumarate to succinate by Escherichia coli strains amplified for fumarate reductase (1983), Appl. Environ. Microbiol., 45, 1838-1847.
Organisms: Escherichia coli
Protein: fumarate reductase, recombinant strain, containing amplified activity
Substrates and products: fumarate + electron donor -> succinate + oxidized donor

Robinson, J.J.; Weiner, J.H. The effects of anions on fumarate reductase isolated from the cytoplasmic membrane of Escherichia coli (1981), Biochem. J., 199, 473-477.
Organisms: Escherichia coli
Substrates and products: fumarate + electron donor <=> succinate + oxidized donor
Metals and ions: anions (required for activity)
Activators (+): ATP; diphosphate (activation); Na2SO4 (activation); NaN3 (activation); Sodium citrate (activation)
Inhibitors (-): Chaotropic reagents (e.g. perchlorate, thiocyanate)
KM: no effect of phosphate on fumarate reductase, but increase of Km of succinate dehydrogenase
Localisation: cell membrane
pH optimum: 6.6-6.8 (assay at)
Thermal stability: 45 °C (anions protect against thermoinactivation)

Robinson, J.J.; Weiner, J.H. Molecular properties of fumarate reductase isolated from the cytoplasmic membrane of Escherichia coli (1982), Can. J. Biochem., 60, 811-816.
Organisms: Escherichia coli
Substrates and products: fumarate + electron donor -> succinate + oxidized donor
Cofactors: FAD
Metals and ions: Fe-S-clusters
Inhibitors (-): 5,5'-dithiobis(2-nitrobenzoate); iodoacetamide; p-chloromercuribenzoate
Localisation: cell membrane
Subunits: dimer (1 * 60000-79000 + 1 * 24000-31000, SDS-PAGE)
Molecular weight: 100000 Da (SDS-PAGE after cross-linkage with dimethylsuberimidate, sedimentation equilibrium centrifugation)

Lohmeier, E.; Hagen, S.D.; Dickie, P.; Weiner, J.H. Cloning and expression of fumarate reductase gene of Escherichia coli (1981), Can. J. Biochem., 59, 158-164.
Organisms: Escherichia coli
Substrates and products: fumarate + electron donor -> succinate + oxidized donor (main reaction for fumarate reductase, reverse reaction only 1% of fumarate reduction)
KM: 0.02 mM for succinate; 0.4-0.7 mM for fumarate

Dickie, P.; Weiner, J.H. Purification and characterization of membrane-bound fumarate reductase from anaerobically grown Escherichia coli (1979), Can. J. Biochem., 57, 813-821.
Organisms: Escherichia coli
Substrates and products: fumarate + electron donor -> succinate + oxidized donor
Cofactors: FAD
Inhibitors (-): 2-mercaptoethanol
KM: 0.4-0.7 mM for fumarate
kcat: 167-217 s-1 for succinate
Specific activity: 264 µmol/min/mg
Subunits: dimer (1 * 60000-79000 + 1 * 24000-31000, SDS-PAGE)
Molecular weight: 100000 Da (gel filtration)
Stability: dithiothreitol stabilizes during storage
Storage: -70°C, 0.2 mM dithiothreitol, 1 month

Cole, S.T.; Guest, J.R. Production of a soluble form of fumarate reductase by multiple gene duplication in Escherichia coli K12 (1979), Eur. J. Biochem., 102, 65-71.
Organisms: Escherichia coli
Substrates and products: fumarate + electron donor -> succinate + oxidized donor
Localisation: cytoplasm
Storage: -20°C in crude extract, soluble enzyme, 24 h, 50% loss of activity, membrane bound form no loss of activity

Ackrell, B.A.C.; Kearney, E.B.; Singer, T.P. Mammalian succinate dehydrogenase (1978), Methods Enzymol., 53, 466-483.
Organisms: Mammalia
Substrates and products: succinate + electron acceptor -> fumarate + reduced acceptor (comparison of assay methods)
Activators (+): overview
Specific activity: comparison of assay methods
Purification: comparison of methods

Davis, K.A.; Hatefi, Y.; Crawford, I.P.; Baltscheffsky, H. Purification, molecular properties, and amino acid composition of the subunits of Rhodospirillum rubrum succinate dehydrogenase (1977), Arch. Biochem. Biophys., 180, 459-464.
Organisms: Rhodospirillum rubrum
Cofactors: FAD covalently linked to larger subunit
Metals and ions: Fe-S-clusters; Iron
Localisation: chromatophore
Subunits: dimer 1 * 60000 + 1* 25000, SDS-PAGE; dimer amino acid composition of subunits
Molecular weight: 60000 1 * 60000 + 1* 25000, SDS-PAGE; 90000 100000 monomeric form, gel filtration
Organism: succinate dehydrogenase

Carithers, R.P.; Yoch, D.C.; Arnon, D.I. Isolation and characterization of bound ion-sulfur proteins from bacterial photosynthetic membranes. II. Succinate dehydrogenase from Rhodospirillum rubrum chromatophores (1977), J. Biol. Chem., 252, 7461-7467.
Organisms: Rhodospirillum rubrum
Protein: succinate dehydrogenase
Substrates and products: succinate + electron acceptor -> fumarate + reduced acceptor
Metals and ions: Fe-S-clusters; Iron
Localisation: chromatophore
Molecular weight: 90000-100000 Da (monomeric form, gel filtration); 180000 Da (dimeric form, gel filtration)

Hatefi, Y.; Davis, K.A. Isolation and properties of succinate dehydrogenase from Rhodospirillum rubrum (1972), Arch. Biochem. Biophys., 152, 613-618.
Organisms: Rhodospirillum rubrum
Protein: succinate dehydrogenase
Substrates and products: succinate + electron acceptor -> fumarate + reduced acceptor (main reaction for succinate dehydrogenase, acceptor: phenazine methosulfate (oxidized)); succinate + electron acceptor -> fumarate + reduced acceptor (acceptor: ferricyanide); succinate + phenazine methosulfate <=> fumarate + reduced phenazine methosulfate
KM: 0.11 mM for phenazine methosulfate
kcat: 66.7 s-1 for succinate
Localisation: chromatophore
Subunits: dimer (1 * 60000 + 1* 25000, SDS-PAGE)
Molecular weight: 60000 Da (1 * 60000 + 1* 25000, SDS-PAGE)
Storage: -70°C or liquid N2

Kenney, W.C.; Walker, W.H.; Singer, T.P. Studies on succinate dehydrogenase. XX. Amino acid sequence around the flavin site (1972), J. Biol. Chem., 247, 4510-4513.
Organisms: Bos taurus
Protein: succinate dehydrogenase
Cofactors: FAD (amino acid sequence around FAD-binding site)
Localisation: mitochondrion
Source tissue: heart

Davis, K.A.; Hatefi, Y. Succinate dehydrogenase. I. Purification, molecular properties, and substructure (1971), Biochemistry, 10, 2509-2516.
Organisms: Bos taurus
Protein: succinate dehydrogenase
Cofactors: FAD
Metals and ions: Fe-S-clusters; Iron
Localisation: mitochondrion
Source tissue: heart
Subunits: dimer (amino acid sequence around the flavin site)
Molecular weight: 97000-105000 Da (heart, sedimentation, chromatography on agarose, calculation from FAD content)
Purification: from complex II, i.e. EC 1.3.5.1

Clarkson, G.H.D.; King, T.E.; Lindsay, J.G. Biosynthesis and processing of the large and small subunits of succinate dehydrogenase in cultured mammalian cells (1987), Biochem. J., 244, 15-20.
Organisms: Mammalia, Rattus norvegicus, Sus scrofa
Protein: cultured BRL cells [Rattus norvegicus]; cultured PK-15 [Sus scrofa]
Subunits: dimer [Mammalia]; dimer (biosynthesis and processing) [Rattus norvegicus, Sus scrofa]

Lombardo, A; Scheffler, I. Isolation and characterization of a Sacharomyces cerevisiae mutant with a disrupted gene for the IP subunit of succinate dehydrogenase (1989), J. Biol. Chem., 264, 18874-18877.
Organisms: Saccharomyces cerevisiae
Metals and ions: Fe-S-clusters
Cloning: targeted gene diruption of iron-sulfur protein

Simpkin, D.; Ingledew, W.J. The membrane-bound fumarate reductase of Escherichia coli: An electron-paramagnetic-resonance study (1985), Biochem. Soc. Trans., 13, 603-607.
Organisms: Escherichia coli
Metals and ions: Fe-S-clusters electron magnetic resonance study of Fe-S-clusters

Pershad, H.R.; Hirst, J.; Cochran, B.; Ackrell, B.A.C.; Armstrong, F.A. Voltametric studies of bidirectional catalytic electron transport in Escherichia coli succinate dehydrogenase: comparison with the enzyme from beef heart mitochondria (1999), Biochim. Biophys. Acta, 1412, 262-272.
Organisms: Bos taurus, Escherichia coli
Protein: succinate dehydrogenase [Bos taurus]
Substrates and products: study of potential dependecy and pH dependency of reaction, tunnel-diopde effect [Escherichia coli, Bos taurus]; succinate + electron acceptor <=> fumarate + reduced acceptor [Escherichia coli, Bos taurus]

Armson, A.; Grubb, W.B.; Mendis, A.H.W. The effect of electron transport (ET) inhibitors and thiabendazole on the fumarate reductase (FR) and succinate dehydrogenase (SDH) of Strongyloides ratti infective (L3) larvae (1995), Int. J. Parasitol., 25, 261-263.
Organisms: Strongyloides ratti
Protein: infective larvae
Substrates and products: fumarate + electron donor -> succinate + oxidized donor; catalytic mechanism
Cofactors: cytochrome c; heme
Inhibitors (-): 2-thenoyltrifluoracetone (EC50 fumarate reductase 0.026 mM, EC50 succinate dehydrogenase 0.028 mM); rotenone (inhibits fumarate reductase, not succinate dehydrogenase); sodium fumarate (EC50 fumarate reductase 0.6 mM and EC50 succinate dehydrogenase 4.8 mM); sodium malonate (EC50 fumarate reductase 19 mM and EC50 succinate dehydrogenase 0.68 mM); thiabendazole (EC50 fumarate reductase 0.46 mM and EC50 succinate dehydrogenase 1 mM)
Localisation: mitochondrion